Curated chemical-gene interactions, Comparative Toxicogenomics Database
Organism: Mus musculus

Interactions in context:
- [Ketamine co-treated with the compound] results in increased secretion of HAVCR1 protein (PMID 30538007)
- [Ketamine co-treated with the compound] results in decreased secretion of LCN2 protein (PMID 30538007)

Effects on cell and tissue processes:
- [Ketamine co-treated with the compound] results in decreased regulation of heart rate, in Heart (PMID 12883320, 15609036)

Compound: Xylazine (MeSH D014991)
